Enzyme: EPHB3 (EPH receptor B3)
Organism: Homo sapiens
Source: iPTMnet

Substrates (phosphorylation sites) (2):
- EPHB3 (EPH receptor B3): Y614 (HPRD); Y614 (neXtProt); Y614 (UniProt); PMID 9674711
- L1CAM (L1 cell adhesion molecule): Y1229 (neXtProt); PMID 22579729
